Mechanotransduction & Inflammation (BioModels MODEL2406110001) (part 2 of 2)

Organism: Homo sapiens
Publication: doi:10.1101/2024.06.12.598454, doi:10.1016/j.mbm.2024.100112

49. re300: EDN1 [nucleoplasm] (s560) => EDN1 [extracellular matrix]
   PMID 35974148
50. re303: DUSP1 [cytoplasm] => p38 [cytoplasm]
   modifier: DUSP1 [cytoplasm]
   PMID 35974148
51. re305: DUSP1 [cytoplasm] => MK08 [cytoplasm]
   modifiers: DUSP1 [cytoplasm]
   PMID 35974148
52. re321: s48 [cytoplasm] => s48 [nucleoplasm]
   modifier: LINC complex [nuclear envelope]
   PMID 35974148
53. re323: YAP1 [cytoplasm] => p-YAP1 [cytoplasm]
   modifiers: DAG1 [plasma membrane], F-actin [cytoplasm]
   PMID 35974148, PMID 36168044, PMID 33188273
54. re324: mechanical force [extracellular matrix] => YAP1 [cytoplasm]
   PMID 35974148
55. re329: Ca2+ [cytoplasm] => Calcineurin activates NFAT [cytoplasm]
   PMID 35974148
56. re333: PIEZ1 [plasma membrane] => HDAC [nucleoplasm]
   PMID 35974148
57. re334: mechanical force [extracellular matrix] => Hippo pathway [cytoplasm]
   modifier: mechanical force [extracellular matrix]
   PMID 35974148
58. re335: Hippo pathway [cytoplasm] => s48 [cytoplasm]
   modifier: Hippo pathway [cytoplasm]
   PMID 35974148
59. re339: PIEZ1 [plasma membrane] => CD11b [plasma membrane]
   PMID 35974148
60. re345: PIEZ1 [plasma membrane] => PTCRA [plasma membrane]
   PMID 34934171
61. re352: Shear stress [extracellular matrix] => Inflammation [extracellular matrix]
62. re353: Inflammation [extracellular matrix] => PIEZ1 [plasma membrane]
63. re354: Stretch [extracellular matrix] => Inflammation [extracellular matrix]
64. re355: Inflammation [extracellular matrix] => TRPV4 [plasma membrane]
65. re357: Ca2+ [extracellular matrix] => TLR 4 [plasma membrane]
66. re358: TLR 4 [plasma membrane] => PIEZ1 [plasma membrane]
   PMID 35974148
67. re359: Ca2+ [extracellular matrix] => TRPV4 [plasma membrane]
68. re360: PIEZ1 [plasma membrane] => Calcineurin activates NFAT [cytoplasm]
   PMID 35974148
69. re361: mechanical force [extracellular matrix] => Ca2+ [extracellular matrix]
70. re362: Ca2+ [extracellular matrix] => TRPV4 [plasma membrane]
71. re364: Stretch [extracellular matrix] => TRPV4 [plasma membrane]
72. re365: TRPV4 [plasma membrane] => DUSP1 [cytoplasm]
   PMID 35974148
73. re366: TRPV4 [plasma membrane] => Ca2+ [cytoplasm]
74. re367: TRPV4 [plasma membrane] => Ca2+ [cytoplasm]
75. re368: TRPV4 [plasma membrane] => MMP3 [nucleoplasm]
   PMID 35974148
76. re372: TRPV4 [plasma membrane] => COX2 [nucleoplasm]
   PMID 35974148
77. re373: Ca2+ [cytoplasm] => RHOA [cytoplasm]
   PMID 35974148
78. re376: FA Complex [plasma membrane] => c [cytoplasm] (s842)
   PMID 33188273
79. re377: c [cytoplasm] (s842) => RHOA [cytoplasm]
   PMID 35974148
80. re378: Stiffness [extracellular matrix] => TRPV4 [plasma membrane]
   PMID 35974148
81. re382: LPS [extracellular matrix] => Inflammation [extracellular matrix]
82. re386: GNB1 [plasma membrane] + GTP [plasma membrane] => GNB1 [plasma membrane] + GDP [plasma membrane]
   modifiers: c [plasma membrane], Shear stress [extracellular matrix], FA Complex [plasma membrane]
   PMID 30683889
83. re388: s526 [plasma membrane] => s526 [plasma membrane]
84. re390: Shear stress [extracellular matrix] => F-actin [cytoplasm]
   PMID 24486510
85. re391: F-actin [cytoplasm] => RHOA [cytoplasm]
   PMID 24486510
86. re393: s36 [nucleoplasm] => IL6 [nucleoplasm] (s565)
   PMID 35974148
87. re394: RHOA [cytoplasm] => MRTFA [cytoplasm]
   PMID 20336666
88. re395: s36 [nucleoplasm] => CXCL9 [nucleoplasm] (s641)
   PMID 35974148
89. re396: Shear stress [extracellular matrix] => TGFB [extracellular matrix]
   PMID 20336666
90. re397: p-PTK2 [cytoplasm] => c [cytoplasm] (s842)
91. re398: PIP2 [cytoplasm] => PIP2 [plasma membrane]
92. re399: Stiffness [extracellular matrix] => c [cytoplasm] (s842)
   PMID 21741394
93. re400: F-actin [cytoplasm] => p-PTK2 [cytoplasm]
   PMID 21741394
94. re401: Tension [extracellular matrix] => RHOA [cytoplasm]
   PMID 19197333
95. re402: Ca2+ [cytoplasm] => NFKB1 [cytoplasm]
   PMID 35974148
96. re403: TRPV4 [plasma membrane] => MMP1 [nucleoplasm]
   PMID 35974148
97. re405: G Actin [cytoplasm] => RHOA [cytoplasm]
   PMID 35974148
98. re406: mechanical force [extracellular matrix] => ACTB [cytoplasm]
   PMID 35974148
99. re407: ACTB [cytoplasm] => LINC complex [nuclear envelope]
   PMID 35974148
100. re412: TRPV4 [plasma membrane] => TRPV4 [plasma membrane]
   modifier: Stretch [extracellular matrix]
   PMID 19339214, PMID 19197333
101. re413: syntrophins [cytoplasm] => DTNA [cytoplasm]
   PMID 36168044
102. re414: DTNA [cytoplasm] => DMD [cytoplasm]
   PMID 36168044
103. re415: DAG1 [plasma membrane] => DTNA [cytoplasm]
   PMID 36168044
104. re416: DMD [cytoplasm] => F-actin [cytoplasm]
   PMID 36168044
105. re417: Stretch [extracellular matrix] => DAG1 [plasma membrane]
106. re418: DAG1 [plasma membrane] => PLEC [cytoplasm]
   PMID 36168044
107. re419: sarcoglycan [plasma membrane] => DGC [plasma membrane]
108. re420: SSPN [plasma membrane] => DGC [plasma membrane]
109. re421: DAG1 [plasma membrane] => DGC [plasma membrane]
110. re422: DGC [plasma membrane] => syntrophins [cytoplasm]
   PMID 36168044
111. re423: mechanical force [extracellular matrix] => LAMA2 [extracellular matrix]
112. re424: LAMA2 [extracellular matrix] => DAG1 [plasma membrane]
113. re425: c [cytoplasm] (s644) => DMD [cytoplasm]
   PMID 36168044
114. re426: Ca2+ [extracellular matrix] => TRPC6 [plasma membrane]
   PMID 36168044
115. re427: TRPC6 [plasma membrane] => Ca2+ [cytoplasm]
   PMID 36168044
116. re428: DMD [cytoplasm] => TRPC6 [plasma membrane]
   PMID 36168044
117. re429: Stretch [extracellular matrix] => Ca2+ [extracellular matrix]
   PMID 36168044
118. re430: DMD [cytoplasm] => AAPK2 [cytoplasm]
   PMID 36168044
119. re432: AAPK2 [cytoplasm] => NOS1 [cytoplasm]
   PMID 36168044
120. re433: DAG1 [plasma membrane] => GRB2 [cytoplasm]
   PMID 36168044
121. re434: Stretch [extracellular matrix] => LAMA2 [extracellular matrix]
   PMID 36168044
122. re435: FA Complex [plasma membrane] => GRB2 [cytoplasm]
   PMID 36168044, PMID 34934171
123. re437: FERM2 [cytoplasm] => FERM2 [mitochondrial matrix]
   PMID 33188273
124. re438: FERM2 [mitochondrial matrix] => P5CR1 [mitochondrial matrix]
   PMID 33188273
125. re439: FERM2 [cytoplasm] => FA Complex [plasma membrane]
   PMID 33188273
126. re440: Stiffness [extracellular matrix] => FERM2 [cytoplasm]
   PMID 33188273
127. re441: F-actin [cytoplasm] => s690 [cytoplasm]
   PMID 33188273
128. re442: s690 [cytoplasm] => PFKAP [cytoplasm]
   PMID 33188273
129. re443: Stiffness [extracellular matrix] => FA Complex [plasma membrane]
   PMID 33188273
130. re444: SL9A1 [plasma membrane] => SL9A1 [plasma membrane]
   modifier: ROCK1 [cytoplasm]
   PMID 33188273
131. re445: Na [extracellular matrix] => K+ [plasma membrane]
   modifier: SL9A1 [plasma membrane]
   PMID 33188273
132. re446: H+ [plasma membrane] => H+ [extracellular matrix]
   modifier: SL9A1 [plasma membrane]
   PMID 33188273
133. re447: FA Complex [plasma membrane] => ROCK1 [cytoplasm]
   PMID 33188273
134. re449: F-actin [cytoplasm] => STK11 [cytoplasm]
   PMID 33188273
135. re450: STK11 [cytoplasm] => s965 [cytoplasm]
   PMID 33188273
136. re451: ATP [extracellular matrix] => ATP [cytoplasm]
   modifier: s965 [cytoplasm]
   PMID 33188273
137. re452: Stiffness [extracellular matrix] => CAV1 [plasma membrane]
   PMID 33188273
138. re453: CAV1 [plasma membrane] => F-actin [cytoplasm]
   PMID 33188273
139. re455: mechanical force [extracellular matrix] => CADH1 [plasma membrane]
   PMID 33188273
140. re456: CADH1 [plasma membrane] => F-actin [cytoplasm]
   PMID 33188273
141. re457: LINC complex [nuclear envelope] => LMNA [nucleoplasm]
   PMID 35606569
142. re458: Stretch [extracellular matrix] => PA24A [nucleoplasm]
   PMID 35606569
143. re459: Ca2+ [cytoplasm] => PA24A [nucleoplasm]
   PMID 35606569
144. re460: F-actin [cytoplasm] => MYH2 [cytoplasm]
   PMID 33188273, PMID 35606569
145. re461: MYH2 [cytoplasm] => LINC complex [nuclear envelope]
   PMID 33188273, PMID 35606569
146. re462: Tension [extracellular matrix] => LINC complex [nuclear envelope]
   PMID 35606569
147. re463: G Actin [cytoplasm] => Complex [cytoplasm]
148. re464: Complex [cytoplasm] => Complex [nucleoplasm] (s843)
   PMID 35606569
149. re465: Complex [nucleoplasm] (s843) => Complex [cytoplasm]
   PMID 35606569
150. re466: F-actin [cytoplasm] => Complex [nucleoplasm] (s717)
   PMID 35606569
151. re468: Complex [nucleoplasm] (s717) => s48 [nucleoplasm]
   PMID 35606569
152. re473: CTDP1 [nucleoplasm] (s930) => CTDP1 [nucleoplasm] (s723)
   modifier: Complex [cytoplasm]
   PMID 35606569
153. re474: Complex [cytoplasm] => H31 [nucleoplasm]
   PMID 35606569
154. re475: Tension [extracellular matrix] => s724 [plasma membrane]
   PMID 35606569
155. re476: s724 [plasma membrane] => NOTC1 [nucleoplasm]
   PMID 35606569
156. re477: NOTC1 [plasma membrane] => s724 [plasma membrane]
   PMID 35606569
157. re478: s724 [plasma membrane] => MEF2C [nucleoplasm]
   PMID 35606569
158. re479: MEF2C [nucleoplasm] => KLF2 [nucleoplasm]
   PMID 35606569
159. re480: s724 [plasma membrane] => NFE2L2 [nucleoplasm]
   PMID 35606569
160. re481: SM2/3 [nucleoplasm] => p-SM2/3 [nucleoplasm]
   modifier: KLF2 [nucleoplasm]
   PMID 35606569
161. re482: Complex [cytoplasm] => s48 [nucleoplasm]
162. re492: KCNKA [plasma membrane] => KCNKA [plasma membrane]
   modifier: mechanical force [extracellular matrix]
   PMID 33239794
163. re493: K+ [extracellular matrix] => K+ [plasma membrane]
   modifier: KCNKA [plasma membrane]
   PMID 33239794
164. re494: KCNK4 [plasma membrane] => KCNK4 [plasma membrane]
   modifier: mechanical force [extracellular matrix]
   PMID 33239794
165. re495: K+ [extracellular matrix] => K+ [plasma membrane]
   modifier: KCNK4 [plasma membrane]
   PMID 33239794
166. re500: KCNK2 [plasma membrane] => KCNK2 [plasma membrane]
   modifier: mechanical force [extracellular matrix]
   PMID 33239794
167. re501: K+ [extracellular matrix] => K+ [plasma membrane]
   modifier: KCNK2 [plasma membrane]
   PMID 33239794
168. re504: CSCL1 [plasma membrane] => CSCL1 [plasma membrane]
   modifier: Stretch [extracellular matrix]
   PMID 33239794
169. re505: K+ [extracellular matrix] => K+ [plasma membrane]
   modifier: CSCL1 [plasma membrane]
   PMID 33239794
170. re506: CALM1 [cytoplasm] => Calcineurin activates NFAT [cytoplasm]
   PMID 35974148
171. re507: SM1/5 [nucleoplasm] => p-SM1/5 [nucleoplasm]
   modifier: KLF2 [nucleoplasm]
   PMID 35606569
172. re508: FA Complex [plasma membrane] => c [cytoplasm] (s842)
   PMID 34934171, PMID 30683889
173. re509: c [cytoplasm] (s842) => GRB2 [cytoplasm]
   PMID 34934171
174. re511: c [cytoplasm] (s842) => MK08 [cytoplasm]
   PMID 34934171
175. re512: FA Complex [plasma membrane] => ILK [cytoplasm]
176. re513: mechanical force [extracellular matrix] => GREM1 [extracellular matrix]
   PMID 34934171
177. re514: GREM1 [extracellular matrix] => VGFR2 [plasma membrane]
178. re515: VGFR2 [plasma membrane] => s724 [plasma membrane]
   PMID 35606569
179. re517: GSK3B [cytoplasm] => p-GSK3B [cytoplasm]
   modifiers: Signaling by WNT [plasma membrane], Ca2+ [cytoplasm], TRPV4 [plasma membrane], ESR1 [cytoplasm]
   PMID 36869045
180. re518: Inflammation [extracellular matrix] => Signaling by WNT [plasma membrane]
   PMID 34934171
181. re519: p-GSK3B [cytoplasm] => CTNNB1 [cytoplasm]
   PMID 34934171
182. re520: GRB2 [cytoplasm] => RAC1 [cytoplasm]
   PMID 34934171
183. re521: PIEZ1 [plasma membrane] => Ca2+ [cytoplasm]
   PMID 35974148
184. re522: TRPV4 [plasma membrane] => Ca2+ [cytoplasm]
   PMID 34934171
185. re523: Ca2+ [cytoplasm] => PA24C [cytoplasm]
   PMID 34934171
186. re524: PA24C [cytoplasm] => KPCD [cytoplasm]
   PMID 34934171
187. re525: Inflammation [extracellular matrix] => IL1A [extracellular matrix]
   PMID 34934171
188. re526: IL1A [extracellular matrix] => IL1R1 [plasma membrane]
   PMID 34934171
189. re527: IL1R1 [plasma membrane] => MKK [cytoplasm]
   PMID 34934171
190. re528: MKK [cytoplasm] => p38 [cytoplasm]
   PMID 34934171
191. re529: MKK [cytoplasm] => MK08 [cytoplasm]
   PMID 34934171
192. re530: IL1R1 [plasma membrane] => NR2C2 [cytoplasm]
   PMID 34934171
193. re531: NR2C2 [cytoplasm] => p38 [cytoplasm]
   PMID 34934171
194. re532: NR2C2 [cytoplasm] => MK08 [cytoplasm]
   PMID 34934171
195. re533: mechanical force [extracellular matrix] => Ca2+ [extracellular matrix]
   PMID 35974148
196. re534: Ca2+ [extracellular matrix] => Ca2+ [cytoplasm]
   PMID 35974148
197. re535: IL1A [extracellular matrix] => PIEZ1 [plasma membrane]
   PMID 34934171, PMID 36869045
198. re536: CTNNB1 [nucleoplasm] => s823 [nucleoplasm]
   PMID 34934171
199. re537: s823 [nucleoplasm] => SIR1 [nucleoplasm]
   PMID 34934171
200. re538: NR2C2 [cytoplasm] => IKBA [cytoplasm]
   PMID 34934171
201. re539: NO [cytoplasm] => NO [cytoplasm]
   modifier: TRPV4 [plasma membrane]
   PMID 36869045
202. re540: PGE2 [cytoplasm] => PGE2 [cytoplasm]
   modifier: TRPV4 [plasma membrane]
   PMID 36869045
203. re541: Hydrostatic pressure [extracellular matrix] => KAPCB [cytoplasm]
   PMID 36869045
204. re542: KAPCB [cytoplasm] => SOX9 [cytoplasm]
   PMID 36869045
205. re543: KAPCB [cytoplasm] => CREB1 [cytoplasm]
   PMID 36869045
206. re544: Hydrostatic pressure [extracellular matrix] => ITA2 [plasma membrane]
   PMID 36869045
207. re545: Hydrostatic pressure [extracellular matrix] => ITA5 [plasma membrane]
   PMID 36869045
208. re546: Hydrostatic pressure [extracellular matrix] => ITB1 [plasma membrane]
   PMID 36869045
209. re548: ITA2 [plasma membrane] => PK3CG [cytoplasm]
   PMID 36869045
210. re549: ITA5 [plasma membrane] => PK3CG [cytoplasm]
   PMID 36869045
211. re550: ITB1 [plasma membrane] => PK3CG [cytoplasm]
   PMID 36869045
212. re551: ITA5 [plasma membrane] => p-ERK1/2 [cytoplasm]
   PMID 36869045
213. re552: ITA2 [plasma membrane] => p-ERK1/2 [cytoplasm]
   PMID 36869045
214. re553: ITB1 [plasma membrane] => p-ERK1/2 [cytoplasm]
   PMID 36869045
215. re554: ITA5 [plasma membrane] => p-PTK2 [cytoplasm]
   PMID 36869045
216. re555: ITA2 [plasma membrane] => p-PTK2 [cytoplasm]
   PMID 36869045
217. re556: ITB1 [plasma membrane] => p-PTK2 [cytoplasm]
   PMID 36869045
218. re557: PIEZ2 [plasma membrane] + PIEZ1 [plasma membrane] => YAP1 [nucleoplasm]
   PMID 36869045
219. re558: YAP1 [nucleoplasm] => CO2A1 [nucleoplasm]
   PMID 36869045
220. re559: YAP1 [nucleoplasm] => CO9A1 [nucleoplasm]
   PMID 36869045
221. re561: FA Complex [plasma membrane] => MMP3 [nucleoplasm]
   PMID 36869045
222. re562: FA Complex [plasma membrane] => IL4 [nucleoplasm]
   PMID 36869045
223. re563: ROS [mitochondrial matrix] => ROS [cytoplasm]
   modifiers: mechanical force [extracellular matrix], RAC1 [cytoplasm]
   PMID 36869045
224. re564: mechanical force [extracellular matrix] => SODM [mitochondrial matrix]
   PMID 36869045
225. re565: mechanical force [extracellular matrix] => RAC1 [cytoplasm]
   PMID 36869045
226. re566: ROS [cytoplasm] => IKBA [cytoplasm]
   PMID 36869045
227. re567:  NFKB1 [nucleoplasm] + TF65 [nucleoplasm] => p65/p50 dimer [cytoplasm]
   modifier: IKBA [cytoplasm]
   PMID 36869045
228. re568: mechanical force [extracellular matrix] => GPER1 [cytoplasm]
   PMID 36869045
229. re569: mechanical force [extracellular matrix] => cAMP [cytoplasm]
   PMID 36869045
230. re570: cAMP [cytoplasm] => KAPCB [cytoplasm]
   PMID 36869045
231. re571: mechanical force [extracellular matrix] => Signaling by WNT [plasma membrane]
   PMID 36869045
232. re572: Signaling by WNT [plasma membrane] => CTNNB1 [cytoplasm]
   modifier: CREB1 [cytoplasm]
   PMID 36869045
233. re573: mechanical force [extracellular matrix] => ESR1 [cytoplasm]
   PMID 36869045
234. re574: ESR1 [cytoplasm] => CTNNB1 [cytoplasm]
   PMID 36869045
235. re575: ESR1 [cytoplasm] => IGF1R [plasma membrane]
   PMID 36869045
236. re576: p-ERK1/2 [cytoplasm] => RUNX2 [cytoplasm]
   PMID 36869045
237. re577: RUNX2 [cytoplasm] => CO2A1 [nucleoplasm]
   PMID 36869045
238. re578: RUNX2 [cytoplasm] => s924 [cytoplasm]
   PMID 36869045
239. re579: IGF1R [plasma membrane] => PK3CG [cytoplasm]
   PMID 36869045
240. re580: CREB1 [cytoplasm] => PRG4 [nucleoplasm]
   PMID 36869045
241. re581: RUNX2 [cytoplasm] => MMP13 [nucleoplasm]
   PMID 36869045
242. re582: RUNX2 [cytoplasm] => COL10A1 [nucleoplasm]
   PMID 36869045
243. re583: PK3CG [cytoplasm] => AKT1 [cytoplasm]
   PMID 36869045
244. re584: ACTB [cytoplasm] => ACTN2 [cytoplasm]
   PMID 33188273, PMID 30683889
245. re585: FA Complex [plasma membrane] => p38 [cytoplasm]
   PMID 30683889
246. re586: FA Complex [plasma membrane] => FYN [cytoplasm]
   PMID 30683889
247. re587: Stretch [extracellular matrix] => CY24B [cytoplasm]
   PMID 30683889
248. re588: CY24B [cytoplasm] => ROS [cytoplasm]
   PMID 30683889
249. re589: ROS [cytoplasm] => Ca2+ [cytoplasm]
   PMID 30683889
250. re590: Stretch [extracellular matrix] => AGTR1 [plasma membrane]
   PMID 30683889
251. re591: Stretch [extracellular matrix] => angiotensin II [extracellular matrix]
   PMID 30683889
252. re592: angiotensin II [extracellular matrix] => AGTR1 [plasma membrane]
   PMID 30683889
253. re593: angiotensin II [extracellular matrix] => JAK1 [cytoplasm]
   PMID 30683889
254. re594: Stretch [extracellular matrix] => JAK2 [cytoplasm]
   PMID 30683889
255. re595: JAK1 [cytoplasm] => STAT1 [cytoplasm]
   PMID 30683889
256. re596: JAK2 [cytoplasm] => STAT3 [cytoplasm]
   PMID 30683889
257. re597: JAK2 [cytoplasm] => STAT1 [cytoplasm]
   PMID 30683889
258. re598: TYK2 [cytoplasm] => STAT3 [cytoplasm]
   PMID 30683889
259. re599: AGTR1 [plasma membrane] => TYK2 [cytoplasm]
   PMID 30683889
260. re601: ACTB [cytoplasm] => TITIN [cytoplasm]
   PMID 30683889
261. re602: TITIN [cytoplasm] => FHL1 [cytoplasm]
   PMID 30683889
262. re604: CSRP3 [cytoplasm] => ACTN2 [cytoplasm]
263. re605: TITIN [cytoplasm] => TELT [cytoplasm]
   PMID 30683889
264. re606: TELT [cytoplasm] => CSRP3 [cytoplasm]
   PMID 30683889
265. re608: GLRX3 [cytoplasm] => CSRP3 [cytoplasm]
   PMID 30683889
266. re609: ANKR1 [cytoplasm] => ANKR1 [nucleoplasm]
   modifier: Stretch [extracellular matrix]
   PMID 30683889
267. re610: ANR23 [cytoplasm] => ANR23 [nucleoplasm]
   modifier: Stretch [extracellular matrix]
   PMID 30683889
268. re611: Stretch [extracellular matrix] => ANKR2 [nucleoplasm]
   PMID 30683889
269. re612: ANKR2 [nucleoplasm] => TITIN [cytoplasm]
   PMID 30683889
270. re613: ANR23 [cytoplasm] => TITIN [cytoplasm]
   PMID 30683889
271. re614: ANKR1 [cytoplasm] => TITIN [cytoplasm]
   PMID 30683889
272. re615: mechanical force [extracellular matrix] => HMGB1 [nucleoplasm]
   PMID 30683889
273. re616: HMGB1 [nucleoplasm] => IL1B [nucleoplasm] (s123)
   PMID 32080619
274. re618: HMGB1 [nucleoplasm] => IL6 [nucleoplasm] (s565)
   PMID 32080619
275. re619: GT2D1 [nucleoplasm] => MKX [nucleoplasm]
276. re620: GT2D1 [cytoplasm] => GT2D1 [nucleoplasm]
277. re621: mechanical force [extracellular matrix] => GT2D1 [cytoplasm]
   PMID 32080619
278. re622: F-actin [cytoplasm] => SOST [nucleoplasm]
   PMID 32550039
279. re623: CY24B [cytoplasm] => KCC2B [cytoplasm]
   PMID 32550039
280. re624: ROS [cytoplasm] => KCC2B [cytoplasm]
   PMID 32550039
281. re625: Tension [extracellular matrix] => PLD2 [plasma membrane]
   PMID 28757604
282. re626: PLD2 [plasma membrane] => mTORC2 [cytoplasm]
   PMID 28757604
283. re627: mTORC2 [cytoplasm] => WAVE2 complex [cytoplasm]
   PMID 28757604
284. re628: WAVE2 complex [cytoplasm] => ARP2/3 complex [cytoplasm]
   PMID 28757604
285. re629: Shear stress [extracellular matrix] => AHR [cytoplasm]
   PMID 18065768
286. re630: AHR [cytoplasm] => SRC [cytoplasm]
   PMID 22665056
287. re631: SRC [cytoplasm] => c [cytoplasm] (s842)
   PMID 22665056
288. re632: s917 [nucleoplasm] => CYP1A2 [nucleoplasm]
   PMID 32159360
289. re633: Hydrostatic pressure [extracellular matrix] => AHR [cytoplasm]
   PMID 32159360
290. re634: AHR [cytoplasm] => s917 [nucleoplasm]
291. re635: s917 [nucleoplasm] => NEDD9 [nucleoplasm]
   PMID 22665056
292. re636: AHR [cytoplasm] => CAV1 [plasma membrane]
   PMID 25238970
293. re637: s917 [nucleoplasm] => CP1B1 [nucleoplasm]
   PMID 32244284
294. re638: s917 [nucleoplasm] => CYP1A1 [nucleoplasm]
   PMID 32244284
295. re639: s917 [nucleoplasm] => COX2 [nucleoplasm]
   PMID 32244284
296. re640: ARNT [nucleoplasm] => AHR [cytoplasm]
   PMID 18065768
297. re641: ARNT [nucleoplasm] => s917 [nucleoplasm]
   PMID 18065768
298. re644: SOX9 [cytoplasm] => s924 [cytoplasm]
   PMID 36869045
299. re645: AHR [cytoplasm] => Signaling by WNT [plasma membrane]
   PMID 27274734
300. re646: AHR [cytoplasm] => s526 [plasma membrane]
   PMID 27274734
301. re647: s48 [nucleoplasm] => CCN2 [nucleoplasm]
   PMID 27274734
302. re648: s48 [nucleoplasm] => BIRC5 [nucleoplasm]
   PMID 27274734
303. re649: s48 [nucleoplasm] => CCN1 [nucleoplasm]
   PMID 27274734
304. re650: AHR [cytoplasm] => BIRC5 [nucleoplasm]
   PMID 27274734
305. re651: AHR [cytoplasm] => CCN2 [nucleoplasm]
   PMID 27274734
306. re652: AHR [cytoplasm] => CAV1 [plasma membrane]
   PMID 25238970
307. re653: NFKB1 [nucleoplasm] =>  NFKB1 [nucleoplasm]
   PMID 36869045
308. re655: RELA [nucleoplasm] => TF65 [nucleoplasm]
   PMID 36869045
309. re656: mechanical force [extracellular matrix] => LPS [extracellular matrix]
   PMID 35974148
310. re657: LPS [extracellular matrix] => TLR [plasma membrane]
   PMID 35974148
311. re658: TNF [nucleoplasm] => TNFA [nucleoplasm]
   modifiers: TLR [plasma membrane], HIF1a [nucleoplasm], complex((YAP/TAZ)/TEAD) [nucleoplasm],  NFKB1 [nucleoplasm], PIEZ1 [plasma membrane]
   PMID 35974148
312. re659: IL1B [nucleoplasm] (s123) => IL1B [nucleoplasm] (s938)
   PMID 35974148
313. re660: IL1B [nucleoplasm] (s938) => IL1B [nucleoplasm] (s939)
   modifiers: TLR [plasma membrane], HIF1a [nucleoplasm], complex((YAP/TAZ)/TEAD) [nucleoplasm],  NFKB1 [nucleoplasm], TRPV4 [plasma membrane]
   PMID 35974148
314. re661: IL8 [nucleoplasm] (s624) => IL8 [nucleoplasm] (s940)
   modifiers: TLR [plasma membrane], TRPV4 [plasma membrane]
   PMID 35974148
315. re662: IL12B [nucleoplasm] (s941) => IL12B [nucleoplasm] (s942)
   modifier: TLR [plasma membrane]
   PMID 35974148
316. re663: IL1A [nucleoplasm] (s645) => IL1A [nucleoplasm] (s943)
   modifiers: TLR [plasma membrane], HIF1a [nucleoplasm], complex((YAP/TAZ)/TEAD) [nucleoplasm],  NFKB1 [nucleoplasm], TRPV4 [plasma membrane]
   PMID 35974148
317. re664: TLR [plasma membrane] => HIF1a [cytoplasm]
   PMID 35974148
318. re665: EDN1 [nucleoplasm] (s944) => EDN1 [nucleoplasm] (s560)
   PMID 35974148
319. re666: HIF1a [cytoplasm] => HIF1a [nucleoplasm]
   PMID 35974148
320. re667: IL6 [nucleoplasm] (s565) => IL6 [nucleoplasm] (s946)
   modifiers: HIF1a [nucleoplasm], complex((YAP/TAZ)/TEAD) [nucleoplasm],  NFKB1 [nucleoplasm], TRPV4 [plasma membrane], s48 [nucleoplasm]
321. re668: CXCL9 [nucleoplasm] (s641) => CXCL9 [nucleoplasm] (s947)
   PMID 35974148
322. re669: CCL2 [nucleoplasm] (s948) => CCL2 [nucleoplasm] (s949)
   modifiers: HIF1a [nucleoplasm],  NFKB1 [nucleoplasm], HMGB1 [nucleoplasm], TRPV4 [plasma membrane]
   PMID 35974148
323. re675: CDC42 [cytoplasm] => RAC1 [cytoplasm]
   modifier: CDC42 [cytoplasm]
   PMID 35974148
324. re676: AAPK2 [cytoplasm] => s965 [cytoplasm]
   PMID 36168044